GNAT2
Organism: Homo sapiens
Protein name: Guanine nucleotide-binding protein G(t) subunit alpha-2

Ligands in cell-cell communication lists:
1. PDYN (Proenkephalin-B): listed by NicheNet v1; predicted
2. POMC (Pro-opiomelanocortin): listed by NicheNet v1; predicted